# MLC1
Organism: Homo sapiens
Identifier: Q15049
Protein name: Membrane protein MLC1

Regulation collected from pathway and interaction resources:
1. DAPK2 (Death-associated protein kinase 2) acts on MLC1 [HPRD, PhosphoPoint; PMID 10376525]
2. Signalling regulators without a cited paper, each activates MLC1: CAPN2, CAPNS1, IL4, LYZ [Wang]; MYLK, ROCK1 [Cui2007, Wang]
3. Signalling regulators without a cited paper, each inhibits MLC1: CAST, PHGDH, PPP1R12B, PRKACB, PRKACG, PRKAR1A, PRKAR1B, PRKAR2A, PRKAR2B [Wang]
4. Binding partners, no direction known: MEF2C [Cui2007, Wang]

Intercellular roles and location: intracellular, ion channel, plasma membrane, transmembrane, transporter